EC 2.7.7.100: SAMP-activating enzyme (BRENDA)
MetaCyc pathways: protein SAMPylation and SAMP-mediated thiolation

Protein:
- Haloferax volcanii [Miranda 2014]
- ubaA (D4GSF3); Haloferax volcanii, Haloferax volcanii YW1001, Haloferax volcanii ATCC 29605 [Dantuluri 2016, Hepowit 2016, Chavarria 2014, Miranda 2011, Maupin-Furlow 2013a, Maupin-Furlow 2013b]

Natural substrates and products:
- ATP + [SAMP1]-Gly-Gly -> diphosphate + [SAMP1]-Gly-Gly-AMP; Haloferax volcanii [Miranda 2011, Maupin-Furlow 2013a, Maupin-Furlow 2013b]
- ATP + [SAMP2]-Gly-Gly -> diphosphate + [SAMP2]-Gly-Gly-AMP; Haloferax volcanii, Haloferax volcanii ATCC 29605 [Chavarria 2014, Miranda 2011, Maupin-Furlow 2013a, Maupin-Furlow 2013b]
- ATP + [SAMP3]-Gly-Gly -> diphosphate + [SAMP3]-Gly-Gly-AMP; Haloferax volcanii [Miranda 2014]
- ATP + [SAMP]-Gly-Gly -> diphosphate + [SAMP]-Gly-Gly-AMP; Haloferax volcanii, Haloferax volcanii ATCC 29605 [Dantuluri 2016, Hepowit 2016]

Substrates and products:
- no activity with AMP, CTP, GTP, UTP, and TTP; Haloferax volcanii, Haloferax volcanii ATCC 29605 [Hepowit 2016]
- adenylyl-imidodiphosphate + [SAMP]-Gly-Gly -> ?; Haloferax volcanii, Haloferax volcanii ATCC 29605 [Hepowit 2016]
- ADP + [SAMP]-Gly-Gly -> phosphate + [SAMP]-Gly-Gly-AMP; Haloferax volcanii, Haloferax volcanii ATCC 29605 [Hepowit 2016]

Cofactors:
- ATP; Haloferax volcanii [Chavarria 2014]

Function:
- metabolism (UbaA mediates covalent and non-covalent associations of NcsA with SAMP2); Haloferax volcanii [Chavarria 2014]
- metabolism (the enzyme is required for SAMPylation and molybdenum cofactor biosynthesis); Haloferax volcanii [Miranda 2011]
- physiological function (the enzyme is crucial for optimal growth at high temperature); Haloferax volcanii [Miranda 2011]

Variants:
- C188S (inactive); Haloferax volcanii [Miranda 2011]

Subunits:
- homodimer; Haloferax volcanii [Hepowit 2016]

Cloning:
- expressed in Escherichia coli Rosetta (DE3) cells; Haloferax volcanii [Hepowit 2016]

Names used:
- E1 Ub activating enzyme homolog; Haloferax volcanii [Maupin-Furlow 2013b]
- E1 ubiquitin-activating enzyme homolog of archaea; Haloferax volcanii [Maupin-Furlow 2013b]
- E1-like ubiquitin-activating homolog; Haloferax volcanii [Chavarria 2014]
- SAMP-activating E1 enzyme; Haloferax volcanii [Dantuluri 2016]
- UbaA; Haloferax volcanii [Miranda 2014, Dantuluri 2016, Hepowit 2016, Chavarria 2014, Miranda 2011, Maupin-Furlow 2013a, Maupin-Furlow 2013b]
- ubiquitin-activating E1 enzyme homolog; Haloferax volcanii [Chavarria 2014]
- ubiquitin-like activating protein of Archaea; Haloferax volcanii [Maupin-Furlow 2013a]

References:
[Miranda 2014] Miranda, H.; Antelmann, H.; Hepowit, N.; Chavarria, N.; Krause, D.; Pritz, J.; Bäsell, K.; Becher, D.; Humbard, M.; Brocchieri, L.; Maupin-Furlow, J. Archaeal ubiquitin-like SAMP3 is isopeptide-linked to proteins via a UbaA-dependent mechanism (2014), Mol. Cell. Proteomics, 13, 220-239 .
[Dantuluri 2016] Dantuluri, S.; Wu, Y.; Hepowit, N.L.; Chen, H.; Chen, S.; Maupin-Furlow, J.A. Proteome targets of ubiquitin-like samp1ylation are associated with sulfur metabolism and oxidative stress in Haloferax volcanii (2016), Proteomics, 16, 1100-1110 .
[Hepowit 2016] Hepowit, N.; de Vera, I.; Cao, S.; Fu, X.; Wu, Y.; Uthandi, S.; Chavarria, N.; Englert, M.; Su, D.; Soell, D.; Kojetin, D.; Maupin-Furlow, J. Mechanistic insight into protein modification and sulfur mobilization activities of noncanonical E1 and associated ubiquitin-like proteins of Archaea (2016), FEBS J., 283, 3567-3586 .
[Chavarria 2014] Chavarria, N.; Hwang, S.; Cao, S.; Fu, X.; Holman, M.; Elbanna, D.; Rodriguez, S.; Arrington, D.; Englert, M.; Uthandi, S.; Soell, D.; Maupin-Furlow, J. Archaeal Tuc1/Ncs6 homolog required for wobble uridine tRNA thiolation is associated with ubiquitin-proteasome, translation, and RNA processing system homologs (2014), PLoS ONE, 9, e99104 .
[Miranda 2011] Miranda, H.; Nembhard, N.; Su, D.; Hepowit, N.; Krause, D.; Pritz, J.; Phillips, C.; Söll, D.; Maupin-Furlow, J. E1- and ubiquitin-like proteins provide a direct link between protein conjugation and sulfur transfer in archaea (2011), Proc. Natl. Acad. Sci. USA, 108, 4417-4422 .
[Maupin-Furlow 2013a] Maupin-Furlow, J. Archaeal proteasomes and sampylation (2013), Subcell. Biochem., 66, 297-327 .
[Maupin-Furlow 2013b] Maupin-Furlow, J. Ubiquitin-like proteins and their roles in archaea (2013), Trends Microbiol., 21, 31-38 .